Vehicle Emissions (part 10 of 15)
Homo sapiens, Comparative Toxicogenomics Database, MeSH D001335

- [Vehicle Emissions results in increased abundance of Particulate Matter] which results in increased expression of PPP2R2B mRNA (PMID 36877189)
- [Vehicle Emissions results in increased abundance of Particulate Matter] which results in increased expression of PPP2R5D mRNA (PMID 36877189)
- [Vehicle Emissions results in increased abundance of Particulate Matter] which results in decreased expression of PPRC1 mRNA (PMID 36877189)
- [Vehicle Emissions results in increased abundance of Particulate Matter] which results in increased expression of PRCC mRNA (PMID 36877189)
- [Allergens co-treated with Vehicle Emissions] results in decreased expression of PRDM1 mRNA (PMID 27283384)
- 2-methyl-2H-pyrazole-3-carboxylic acid (2-methyl-4-o-tolylazophenyl)amide inhibits the reaction [Vehicle Emissions results in decreased expression of PRDX1 mRNA] (PMID 28655636)
- Vehicle Emissions inhibits the reaction [Poly I-C results in increased expression of PRF1 protein] (PMID 23618096)
- [Vehicle Emissions results in increased abundance of Particulate Matter] which results in increased expression of PRICKLE1 mRNA (PMID 36877189)
- [Vehicle Emissions results in increased abundance of Particulate Matter] which results in increased expression of PRICKLE2 mRNA (PMID 36877189)
- [Air Pollutants, Occupational results in increased abundance of Vehicle Emissions] which results in increased expression of PRIM1 mRNA (PMID 27809917)
- [Vehicle Emissions results in increased abundance of Particulate Matter] which results in increased expression of PRKACB mRNA (PMID 36877189)
- 2-methyl-2H-pyrazole-3-carboxylic acid (2-methyl-4-o-tolylazophenyl)amide inhibits the reaction [Vehicle Emissions results in increased expression of PRKAR1B mRNA] (PMID 28655636)
- [[Vehicle Emissions results in increased abundance of Particulate Matter] which co-treated with Allergens] results in increased expression of PRKCB mRNA (PMID 38851342)
- [Vehicle Emissions results in increased abundance of Particulate Matter] which results in increased expression of PRKD2 mRNA (PMID 36877189)
- [Vehicle Emissions results in increased abundance of Particulate Matter] which results in increased expression of PRMT5 mRNA (PMID 36877189)
- 2-methyl-2H-pyrazole-3-carboxylic acid (2-methyl-4-o-tolylazophenyl)amide inhibits the reaction [Vehicle Emissions results in increased expression of PRMT9 mRNA] (PMID 28655636)
- [[Vehicle Emissions results in increased abundance of Particulate Matter] which co-treated with Allergens] results in decreased expression of PROCA1 mRNA (PMID 38851342)
- [Vehicle Emissions results in increased abundance of Particulate Matter] which results in increased expression of PROM1 mRNA (PMID 36877189)
- [Vehicle Emissions results in increased abundance of Particulate Matter] which results in increased expression of PROM2 mRNA (PMID 36877189)
- [Vehicle Emissions results in increased abundance of Particulate Matter] which affects the expression of PRPF31 mRNA (PMID 36877189)
- [Vehicle Emissions results in increased abundance of Particulate Matter] which results in increased expression of PRPF8 mRNA (PMID 36877189)
- [Vehicle Emissions results in increased abundance of Particulate Matter] which results in decreased expression of PRPSAP2 mRNA (PMID 36877189)
- 2-methyl-2H-pyrazole-3-carboxylic acid (2-methyl-4-o-tolylazophenyl)amide inhibits the reaction [Vehicle Emissions results in decreased expression of PRR5L mRNA] (PMID 28655636)
- [Vehicle Emissions results in increased abundance of Particulate Matter] which results in increased expression of PRSS23 mRNA (PMID 36877189)
- [Vehicle Emissions results in increased abundance of Particulate Matter] which results in increased expression of PRTFDC1 mRNA (PMID 38156290)
- [Vehicle Emissions results in increased abundance of Particulate Matter] which affects the expression of PRXL2B mRNA (PMID 36877189)
- oxidized-L-alpha-1-palmitoyl-2-arachidonoyl-sn-glycero-3-phosphorylcholine promotes the reaction [Vehicle Emissions affects the expression of PSMB2 mRNA] (PMID 17655762)
- Vehicle Emissions promotes the reaction [oxidized-L-alpha-1-palmitoyl-2-arachidonoyl-sn-glycero-3-phosphorylcholine affects the expression of PSMB2 mRNA] (PMID 17655762)
- oxidized-L-alpha-1-palmitoyl-2-arachidonoyl-sn-glycero-3-phosphorylcholine promotes the reaction [Vehicle Emissions affects the expression of PSMB3 mRNA] (PMID 17655762)
- Vehicle Emissions promotes the reaction [oxidized-L-alpha-1-palmitoyl-2-arachidonoyl-sn-glycero-3-phosphorylcholine affects the expression of PSMB3 mRNA] (PMID 17655762)
- oxidized-L-alpha-1-palmitoyl-2-arachidonoyl-sn-glycero-3-phosphorylcholine promotes the reaction [Vehicle Emissions affects the expression of PSMB4 mRNA] (PMID 17655762)
- Vehicle Emissions promotes the reaction [oxidized-L-alpha-1-palmitoyl-2-arachidonoyl-sn-glycero-3-phosphorylcholine affects the expression of PSMB4 mRNA] (PMID 17655762)
- oxidized-L-alpha-1-palmitoyl-2-arachidonoyl-sn-glycero-3-phosphorylcholine promotes the reaction [Vehicle Emissions affects the expression of PSMB6 mRNA] (PMID 17655762)
- Vehicle Emissions promotes the reaction [oxidized-L-alpha-1-palmitoyl-2-arachidonoyl-sn-glycero-3-phosphorylcholine affects the expression of PSMB6 mRNA] (PMID 17655762)
- [Allergens co-treated with Vehicle Emissions] results in decreased expression of PSMB7 mRNA (PMID 27283384)
- oxidized-L-alpha-1-palmitoyl-2-arachidonoyl-sn-glycero-3-phosphorylcholine promotes the reaction [Vehicle Emissions affects the expression of PSMB7 mRNA] (PMID 17655762)
- Vehicle Emissions promotes the reaction [oxidized-L-alpha-1-palmitoyl-2-arachidonoyl-sn-glycero-3-phosphorylcholine affects the expression of PSMB7 mRNA] (PMID 17655762)
- [Allergens co-treated with Vehicle Emissions] results in decreased expression of PSMB8 mRNA (PMID 27283384)
- oxidized-L-alpha-1-palmitoyl-2-arachidonoyl-sn-glycero-3-phosphorylcholine promotes the reaction [Vehicle Emissions affects the expression of PSMD14 mRNA] (PMID 17655762)
- Vehicle Emissions promotes the reaction [oxidized-L-alpha-1-palmitoyl-2-arachidonoyl-sn-glycero-3-phosphorylcholine affects the expression of PSMD14 mRNA] (PMID 17655762)
- [Allergens co-treated with Vehicle Emissions] results in increased expression of PSMD7 mRNA (PMID 27283384)
- [Vehicle Emissions results in increased abundance of Particulate Matter] which results in increased expression of PSPH mRNA (PMID 36877189)
- [Allergens co-treated with Vehicle Emissions] results in increased expression of PTAFR mRNA (PMID 27283384)
- [Vehicle Emissions results in increased abundance of Particulate Matter] which results in decreased expression of PTAFR mRNA (PMID 36877189)
- [Vehicle Emissions results in increased abundance of Particulate Matter] which results in decreased expression of PTBP1 mRNA (PMID 36877189)
- [Vehicle Emissions results in increased abundance of Particulate Matter] which results in increased expression of PTER mRNA (PMID 36877189)
- [Vehicle Emissions results in increased abundance of Particulate Matter] inhibits the reaction [Allergens results in increased expression of PTGER3 mRNA] (PMID 38851342)
- [Allergens co-treated with Vehicle Emissions] results in decreased expression of PTGER4 mRNA (PMID 27283384)
- oxidized-L-alpha-1-palmitoyl-2-arachidonoyl-sn-glycero-3-phosphorylcholine promotes the reaction [Vehicle Emissions affects the expression of PTGR1 mRNA] (PMID 17655762)
- Vehicle Emissions promotes the reaction [oxidized-L-alpha-1-palmitoyl-2-arachidonoyl-sn-glycero-3-phosphorylcholine affects the expression of PTGR1 mRNA] (PMID 17655762)
- [Vehicle Emissions results in increased abundance of Particulate Matter] which results in decreased expression of PTGR1 mRNA (PMID 36877189)
- Acetylcysteine inhibits the reaction [[Vehicle Emissions results in increased abundance of Particulate Matter] which results in increased expression of PTGS2 mRNA] (PMID 32525552)
- [Allergens co-treated with Vehicle Emissions] results in decreased expression of PTGS2 mRNA (PMID 27283384)
- alpha-naphthoflavone inhibits the reaction [Vehicle Emissions results in increased expression of PTGS2 mRNA] (PMID 21162728)
- Ascorbic Acid inhibits the reaction [[Vehicle Emissions results in increased abundance of Particulate Matter] which results in increased expression of PTGS2 mRNA] (PMID 32525552)
- Dexamethasone inhibits the reaction [Vehicle Emissions results in increased expression of PTGS2 mRNA] (PMID 18187276)
- Dexamethasone inhibits the reaction [[Vehicle Emissions results in increased expression of PTGS2 protein] which results in increased secretion of Dinoprostone] (PMID 18187276)
- Luteolin inhibits the reaction [Vehicle Emissions analog results in increased expression of PTGS2 mRNA] (PMID 16263508)
- Luteolin inhibits the reaction [Vehicle Emissions results in increased expression of PTGS2 mRNA] (PMID 16263508)
- [Oxygen deficiency co-treated with Glucose deficiency] inhibits the reaction [Vehicle Emissions results in increased expression of PTGS2 protein] (PMID 28400208)
- [Quartz co-treated with Vehicle Emissions] results in increased expression of PTGS2 mRNA (PMID 35189914)
- trichostatin A promotes the reaction [Vehicle Emissions results in increased expression of PTGS2 mRNA] (PMID 17395887)
- Vehicle Emissions promotes the reaction [2,3-bis(palmitoyloxy)-2-propyl-1-palmitoylcysteine results in increased expression of PTGS2 mRNA] (PMID 14966191)
- Vehicle Emissions promotes the reaction [Lipopolysaccharides results in increased expression of PTGS2 mRNA] (PMID 14966191)
- Vehicle Emissions promotes the reaction [Lipopolysaccharides results in increased expression of PTGS2 protein] (PMID 14966191)
- Vehicle Emissions promotes the reaction [Minerals results in increased expression of PTGS2 mRNA] (PMID 35189914)
- Vehicle Emissions promotes the reaction [Quartz results in increased expression of PTGS2 mRNA] (PMID 35189914)
- [Vehicle Emissions results in increased abundance of Particulate Matter] which results in increased expression of PTGS2 mRNA (PMID 29751765, 32525552)
- [Vehicle Emissions results in increased abundance of Particulate Matter] which results in increased expression of PTGS2 protein (PMID 32525552)
- [Vehicle Emissions results in increased expression of PTGS2 protein] which results in increased secretion of Dinoprostone (PMID 18187276)
- [Vehicle Emissions results in increased abundance of Particulate Matter] which results in increased expression of PTHLH mRNA (PMID 36877189)
- [Allergens co-treated with Vehicle Emissions] results in decreased expression of PTK2 mRNA (PMID 27283384)
- [Vehicle Emissions results in increased abundance of Particulate Matter] which results in increased expression of PTK7 mRNA (PMID 36877189)
- [Vehicle Emissions results in increased abundance of Particulate Matter] which results in increased expression of PTP4A2 mRNA (PMID 36877189)
- [Vehicle Emissions results in increased abundance of Particulate Matter] which affects the expression of PTPA mRNA (PMID 36877189)
- [Vehicle Emissions results in increased abundance of Particulate Matter] which results in increased expression of PTPRA mRNA (PMID 36877189)
- [Vehicle Emissions results in increased abundance of Particulate Matter] which results in increased expression of PTPRM mRNA (PMID 36877189)
- [Vehicle Emissions results in increased abundance of Particulate Matter] which results in increased expression of PTPRZ1 mRNA (PMID 36877189)
- [Vehicle Emissions results in increased abundance of Particulate Matter] which results in increased expression of PUM2 mRNA (PMID 36877189)
- oxidized-L-alpha-1-palmitoyl-2-arachidonoyl-sn-glycero-3-phosphorylcholine promotes the reaction [Vehicle Emissions affects the expression of PXDN mRNA] (PMID 17655762)
- Vehicle Emissions promotes the reaction [oxidized-L-alpha-1-palmitoyl-2-arachidonoyl-sn-glycero-3-phosphorylcholine affects the expression of PXDN mRNA] (PMID 17655762)
- [Vehicle Emissions results in increased abundance of Particulate Matter] which results in increased expression of QNG1 mRNA (PMID 36877189)
- [Vehicle Emissions results in increased abundance of Particulate Matter] which results in decreased expression of QTMAN mRNA (PMID 36877189)
- 2-methyl-2H-pyrazole-3-carboxylic acid (2-methyl-4-o-tolylazophenyl)amide inhibits the reaction [Vehicle Emissions results in increased expression of RAB17 mRNA] (PMID 28655636)
- 2-methyl-2H-pyrazole-3-carboxylic acid (2-methyl-4-o-tolylazophenyl)amide inhibits the reaction [Vehicle Emissions results in decreased expression of RAB18 mRNA] (PMID 28655636)
- 2-methyl-2H-pyrazole-3-carboxylic acid (2-methyl-4-o-tolylazophenyl)amide inhibits the reaction [Vehicle Emissions results in decreased expression of RAB23 mRNA] (PMID 28655636)
- 2-methyl-2H-pyrazole-3-carboxylic acid (2-methyl-4-o-tolylazophenyl)amide inhibits the reaction [Vehicle Emissions results in decreased expression of RAB29 mRNA] (PMID 28655636)
- [Vehicle Emissions results in increased abundance of Particulate Matter] which results in decreased expression of RAB34 mRNA (PMID 36877189)
- 2-methyl-2H-pyrazole-3-carboxylic acid (2-methyl-4-o-tolylazophenyl)amide inhibits the reaction [Vehicle Emissions results in increased expression of RAB37 mRNA] (PMID 28655636)
- 2-methyl-2H-pyrazole-3-carboxylic acid (2-methyl-4-o-tolylazophenyl)amide inhibits the reaction [Vehicle Emissions results in decreased expression of RAB5IF mRNA] (PMID 28655636)
- [Vehicle Emissions results in increased abundance of Particulate Matter] which results in increased expression of RABEPK mRNA (PMID 36877189)
- [[Vehicle Emissions results in increased abundance of Particulate Matter] which co-treated with Allergens] results in increased expression of RABL3 mRNA (PMID 38851342)
- [Vehicle Emissions results in increased abundance of Particulate Matter] which results in increased expression of RABL6 mRNA (PMID 36877189)
- oxidized-L-alpha-1-palmitoyl-2-arachidonoyl-sn-glycero-3-phosphorylcholine promotes the reaction [Vehicle Emissions affects the expression of RAC1 mRNA] (PMID 17655762)
- Vehicle Emissions promotes the reaction [oxidized-L-alpha-1-palmitoyl-2-arachidonoyl-sn-glycero-3-phosphorylcholine affects the expression of RAC1 mRNA] (PMID 17655762)
- [Vehicle Emissions results in increased abundance of Particulate Matter] which results in increased expression of RAC2 mRNA (PMID 36877189)
- [Vehicle Emissions results in increased abundance of Particulate Matter] which results in decreased expression of RACK1 mRNA (PMID 36877189)
- 2-methyl-2H-pyrazole-3-carboxylic acid (2-methyl-4-o-tolylazophenyl)amide inhibits the reaction [Vehicle Emissions results in decreased expression of RAD17 mRNA] (PMID 28655636)
- [Vehicle Emissions results in increased abundance of Particulate Matter] which results in decreased expression of RAI14 mRNA (PMID 36877189)
- [Vehicle Emissions results in increased abundance of Particulate Matter] which results in decreased expression of RALGAPA1 mRNA (PMID 36877189)
- [Vehicle Emissions results in increased abundance of Particulate Matter] which results in increased expression of RALGDS mRNA (PMID 36877189)
- [Vehicle Emissions results in increased abundance of Particulate Matter] which results in decreased expression of RALY mRNA (PMID 36877189)
- 2-methyl-2H-pyrazole-3-carboxylic acid (2-methyl-4-o-tolylazophenyl)amide inhibits the reaction [Vehicle Emissions results in increased expression of RAP1B mRNA] (PMID 28655636)
- 2-methyl-2H-pyrazole-3-carboxylic acid (2-methyl-4-o-tolylazophenyl)amide inhibits the reaction [Vehicle Emissions results in decreased expression of RAPGEF3 mRNA] (PMID 28655636)
- [Allergens co-treated with Vehicle Emissions] results in decreased expression of RARRES3 mRNA (PMID 27283384)
- [Vehicle Emissions results in increased abundance of Particulate Matter] which results in increased expression of RBBP8 mRNA (PMID 36877189)
- [Vehicle Emissions results in increased abundance of Particulate Matter] which results in increased expression of RBFOX2 mRNA (PMID 36877189)
- [Vehicle Emissions results in increased abundance of Particulate Matter] which results in increased expression of RBM15 mRNA (PMID 36877189)
- 2-methyl-2H-pyrazole-3-carboxylic acid (2-methyl-4-o-tolylazophenyl)amide inhibits the reaction [Vehicle Emissions results in decreased expression of RBM19 mRNA] (PMID 28655636)
- [Vehicle Emissions results in increased abundance of Particulate Matter] which results in decreased expression of RBM39 mRNA (PMID 36877189)
- [Vehicle Emissions results in increased abundance of Particulate Matter] which affects the expression of RBM47 mRNA (PMID 36877189)
- [Air Pollutants, Occupational results in increased abundance of Vehicle Emissions] which results in increased expression of RBM5 mRNA (PMID 27809917)
- [Vehicle Emissions results in increased abundance of Particulate Matter] which results in decreased expression of RBM6 mRNA (PMID 36877189)
- [Vehicle Emissions results in increased abundance of Particulate Matter] which results in increased expression of RBMS3 mRNA (PMID 36877189)
- [[Vehicle Emissions results in increased abundance of Particulate Matter] which co-treated with Allergens] results in increased expression of RCC2 mRNA (PMID 38851342)
- [Vehicle Emissions results in increased abundance of Particulate Matter] which results in increased expression of RECQL4 mRNA (PMID 36877189)
- [Allergens co-treated with Vehicle Emissions] results in decreased expression of RELA mRNA (PMID 27283384)
- Vehicle Emissions results in increased localization of and results in increased activity of RELA protein (PMID 11306435)
- [Vehicle Emissions results in increased abundance of Particulate Matter] which results in increased expression of RELB mRNA (PMID 38156290)
- [Vehicle Emissions results in increased abundance of Particulate Matter] which results in decreased expression of REPS1 mRNA (PMID 36877189)
- [Vehicle Emissions results in increased abundance of Particulate Matter] which affects the expression of REST mRNA (PMID 36877189)
- [Vehicle Emissions results in increased abundance of Particulate Matter] which results in decreased expression of RETREG2 mRNA (PMID 36877189)
- [Vehicle Emissions results in increased abundance of Particulate Matter] which results in increased expression of REV3L mRNA (PMID 36877189)
- [[Vehicle Emissions results in increased abundance of Particulate Matter] which co-treated with Allergens] results in increased expression of RGS7BP mRNA (PMID 38851342)
- [Vehicle Emissions results in increased abundance of Particulate Matter] which results in decreased expression of RHBDD2 mRNA (PMID 36877189)
- 2-methyl-2H-pyrazole-3-carboxylic acid (2-methyl-4-o-tolylazophenyl)amide inhibits the reaction [Vehicle Emissions results in decreased expression of RHNO1 mRNA] (PMID 28655636)
- oxidized-L-alpha-1-palmitoyl-2-arachidonoyl-sn-glycero-3-phosphorylcholine promotes the reaction [Vehicle Emissions affects the expression of RHOA mRNA] (PMID 17655762)
- Vehicle Emissions promotes the reaction [oxidized-L-alpha-1-palmitoyl-2-arachidonoyl-sn-glycero-3-phosphorylcholine affects the expression of RHOA mRNA] (PMID 17655762)
- [[Vehicle Emissions results in decreased abundance of Particulate Matter] which co-treated with Allergens] results in decreased expression of RHOBTB1 mRNA (PMID 38851342)
- [[Vehicle Emissions results in decreased abundance of Particulate Matter] which co-treated with Allergens] results in increased expression of RHOBTB1 mRNA (PMID 38851342)
- [Vehicle Emissions results in increased abundance of Particulate Matter] which results in increased expression of RIC3 mRNA (PMID 36877189)
- 2-methyl-2H-pyrazole-3-carboxylic acid (2-methyl-4-o-tolylazophenyl)amide inhibits the reaction [Vehicle Emissions results in decreased expression of RIC8A mRNA] (PMID 28655636)
- [Vehicle Emissions results in increased abundance of Particulate Matter] which results in increased expression of RMI1 mRNA (PMID 36877189)
- [Vehicle Emissions results in increased abundance of Particulate Matter] which results in increased expression of RMP24 mRNA (PMID 36877189)
- [[Vehicle Emissions results in decreased abundance of Particulate Matter] which co-treated with Allergens] results in increased expression of RNASE1 mRNA (PMID 38851342)
- oxidized-L-alpha-1-palmitoyl-2-arachidonoyl-sn-glycero-3-phosphorylcholine promotes the reaction [Vehicle Emissions affects the expression of RND3 mRNA] (PMID 17655762)
- Vehicle Emissions promotes the reaction [oxidized-L-alpha-1-palmitoyl-2-arachidonoyl-sn-glycero-3-phosphorylcholine affects the expression of RND3 mRNA] (PMID 17655762)
- [Vehicle Emissions results in increased abundance of Particulate Matter] which results in decreased expression of RND3 mRNA (PMID 38156290)
- [Vehicle Emissions results in increased abundance of Particulate Matter] which results in decreased expression of RNF121 mRNA (PMID 36877189)
- [Vehicle Emissions results in increased abundance of Particulate Matter] which results in increased expression of RNF145 mRNA (PMID 36877189)
- 2-methyl-2H-pyrazole-3-carboxylic acid (2-methyl-4-o-tolylazophenyl)amide inhibits the reaction [Vehicle Emissions results in decreased expression of RNF146 mRNA] (PMID 28655636)
- [Vehicle Emissions results in increased abundance of Particulate Matter] which results in increased expression of RNF167 mRNA (PMID 36877189)
- [Vehicle Emissions results in increased abundance of Particulate Matter] which results in increased expression of RNF175 mRNA (PMID 38156290)
- 2-methyl-2H-pyrazole-3-carboxylic acid (2-methyl-4-o-tolylazophenyl)amide inhibits the reaction [Vehicle Emissions results in decreased expression of RNF19A mRNA] (PMID 28655636)
- 2-methyl-2H-pyrazole-3-carboxylic acid (2-methyl-4-o-tolylazophenyl)amide inhibits the reaction [Vehicle Emissions results in increased expression of RNF214 mRNA] (PMID 28655636)
- [Vehicle Emissions results in increased abundance of Particulate Matter] which results in decreased expression of RNF4 mRNA (PMID 36877189)
- [Vehicle Emissions results in increased abundance of Particulate Matter] which results in decreased expression of RNF41 mRNA (PMID 36877189)
- [Vehicle Emissions results in increased abundance of Particulate Matter] which results in increased expression of RO60 mRNA (PMID 36877189)
- [Vehicle Emissions results in increased abundance of Particulate Matter] which results in increased expression of ROBO1 mRNA (PMID 36877189)
- [[Vehicle Emissions results in increased abundance of Air Pollutants] which results in increased abundance of Particulate Matter] which results in increased expression of RPL13A mRNA (PMID 29980036)
- [Vehicle Emissions results in increased abundance of Particulate Matter] which results in increased expression of RPL18A mRNA (PMID 36877189)
- [Vehicle Emissions results in increased abundance of Particulate Matter] which results in decreased expression of RPL29 mRNA (PMID 36877189)
- [Vehicle Emissions results in increased abundance of Particulate Matter] which results in decreased expression of RPL6 mRNA (PMID 36877189)
- [Vehicle Emissions results in increased abundance of Particulate Matter] which results in decreased expression of RPP14 mRNA (PMID 36877189)
- [Vehicle Emissions results in increased abundance of Particulate Matter] which results in increased expression of RPS3 mRNA (PMID 36877189)
- [Vehicle Emissions results in increased abundance of Particulate Matter] which results in decreased expression of RPS3A mRNA (PMID 36877189)
- [Vehicle Emissions results in increased abundance of Particulate Matter] which results in decreased expression of RPS6KA3 mRNA (PMID 36877189)
- [Vehicle Emissions results in increased abundance of Particulate Matter] which results in decreased expression of RRBP1 mRNA (PMID 36877189)
- [Vehicle Emissions results in increased abundance of Particulate Matter] which results in decreased expression of RREB1 mRNA (PMID 36877189)
- [[Vehicle Emissions results in increased abundance of Particulate Matter] which co-treated with Allergens] results in increased expression of RRM2 mRNA (PMID 38851342)
- [Vehicle Emissions results in increased abundance of Particulate Matter] which results in increased expression of RSAD2 mRNA (PMID 36877189)
- [Vehicle Emissions results in increased abundance of Particulate Matter] which results in decreased expression of RTEL1 mRNA (PMID 36877189)
- [[Vehicle Emissions results in decreased abundance of Particulate Matter] which co-treated with Allergens] results in increased expression of RTKN2 mRNA (PMID 38851342)
- [[Vehicle Emissions results in increased abundance of Particulate Matter] which co-treated with Allergens] results in increased expression of RTKN2 mRNA (PMID 38851342)
- oxidized-L-alpha-1-palmitoyl-2-arachidonoyl-sn-glycero-3-phosphorylcholine promotes the reaction [Vehicle Emissions affects the expression of RTN4 mRNA] (PMID 17655762)
- Vehicle Emissions promotes the reaction [oxidized-L-alpha-1-palmitoyl-2-arachidonoyl-sn-glycero-3-phosphorylcholine affects the expression of RTN4 mRNA] (PMID 17655762)
- [Vehicle Emissions results in increased abundance of Particulate Matter] which results in increased expression of RTN4 mRNA (PMID 36877189)
- [Vehicle Emissions results in increased abundance of Particulate Matter] which results in increased expression of RUNX2 mRNA (PMID 38156290)
- [Vehicle Emissions results in increased abundance of Particulate Matter] which affects the expression of RWDD4 mRNA (PMID 36877189)
- 2-methyl-2H-pyrazole-3-carboxylic acid (2-methyl-4-o-tolylazophenyl)amide inhibits the reaction [Vehicle Emissions results in decreased expression of RXRB mRNA] (PMID 28655636)
- [Vehicle Emissions results in increased abundance of Particulate Matter] which results in decreased expression of RYK mRNA (PMID 36877189)
- [Vehicle Emissions results in increased abundance of Particulate Matter] which results in increased expression of S100A7 mRNA (PMID 38156290)
- [Vehicle Emissions results in increased abundance of Particulate Matter] which results in increased expression of S100A8 mRNA (PMID 38156290)
- [Vehicle Emissions results in increased abundance of Particulate Matter] which results in increased expression of S100P mRNA (PMID 38156290)
- [Vehicle Emissions results in increased abundance of Particulate Matter] which affects the expression of SAMD4A mRNA (PMID 36877189)
- [Vehicle Emissions results in increased abundance of Particulate Matter] which results in decreased expression of SAMD5 mRNA (PMID 38156290)
- [Vehicle Emissions results in increased abundance of Particulate Matter] which results in increased expression of SAMD9L mRNA (PMID 36877189)
- SAMSN1 gene SNP results in increased susceptibility to [Vehicle Emissions results in increased abundance of Air Pollutants] (PMID 28355232)
- [Vehicle Emissions results in increased abundance of Particulate Matter] which affects the expression of SAP130 mRNA (PMID 36877189)
- [Vehicle Emissions results in increased abundance of Particulate Matter] which results in increased expression of SARS1 mRNA (PMID 36877189)
- [Vehicle Emissions results in increased abundance of Particulate Matter] which results in increased expression of SARS2 mRNA (PMID 36877189)
- [Vehicle Emissions results in increased abundance of Particulate Matter] which results in decreased expression of SBNO1 mRNA (PMID 36877189)
- 2-methyl-2H-pyrazole-3-carboxylic acid (2-methyl-4-o-tolylazophenyl)amide inhibits the reaction [Vehicle Emissions results in increased expression of SBSN mRNA] (PMID 28655636)
- 2-methyl-2H-pyrazole-3-carboxylic acid (2-methyl-4-o-tolylazophenyl)amide inhibits the reaction [Vehicle Emissions results in increased expression of SCAF8 mRNA] (PMID 28655636)
- [Vehicle Emissions results in increased abundance of Particulate Matter] which results in increased expression of SCEL mRNA (PMID 36877189)
- [Vehicle Emissions results in increased abundance of Particulate Matter] which results in increased expression of SCFD1 mRNA (PMID 36877189)
- 2-methyl-2H-pyrazole-3-carboxylic acid (2-methyl-4-o-tolylazophenyl)amide inhibits the reaction [Vehicle Emissions results in increased expression of SCNN1A mRNA] (PMID 28655636)
- 2-methyl-2H-pyrazole-3-carboxylic acid (2-methyl-4-o-tolylazophenyl)amide inhibits the reaction [Vehicle Emissions results in increased expression of SCNN1D mRNA] (PMID 28655636)
- [Vehicle Emissions results in increased abundance of Particulate Matter] which results in increased expression of SCRN2 mRNA (PMID 36877189)
- [Vehicle Emissions results in increased abundance of Particulate Matter] which results in increased expression of SDHB protein (PMID 37832483)
- [Vehicle Emissions results in increased abundance of Particulate Matter] which results in increased expression of SEC16A mRNA (PMID 36877189)
- [Vehicle Emissions results in increased abundance of Particulate Matter] which affects the expression of SEC22C mRNA (PMID 36877189)
- [Vehicle Emissions results in increased abundance of Particulate Matter] which results in increased expression of SEC23B mRNA (PMID 36877189)
- [Vehicle Emissions results in increased abundance of Particulate Matter] which results in increased expression of SEC31A mRNA (PMID 36877189)
- [Vehicle Emissions results in increased abundance of Particulate Matter] which results in increased expression of SELE mRNA (PMID 28013216)
- [Vehicle Emissions results in increased abundance of Particulate Matter] which results in decreased expression of SELENOP mRNA (PMID 38156290)
